The Fibroblast Growth Factor 2 (FGF2) Family (TC 1.A.108)
=========================================================

Transporter Classification Database family. Class 1: Channels/Pores; subclass 1.A: α-Type Channels. 3 transport systems.

1.A.108.1.1  Fibroblast growth factor 2, FGF2, of 288 aas. Forms oligomeric pores in the plasma membrane, and these are involved in its secretion to the external medium where it exerts its action (La Venuta et al. 2016; see family description). The ATP1A1 (TC# 3.A.3.1.1) serves as the receptor for membrane insertion (Zacherl et al. 2015).
  Example: FGF2 of Homo sapiens
  Substrates: molecule, animal growth promotant
  Protein: FGF2 (P09038) - Fibroblast growth factor 2 - Homo sapiens (Human) - Secreted
  Structures: 1BAS, 1BFB, 1BFC, 1BFF, 1BFG, 1BLA, 1BLD, 1CVS, 1EV2, 1FGA, 1FQ9, 1II4, 1IIL, 2BFH, 2FGF, 2M49, 4FGF, 4OEE, 4OEF, 4OEG, 5X1O, 6L4O

1.A.108.1.2  Fibroblast growth factor 23, FGF23 of 251 aas. Functions through FGF receptor 4 to regulate the level of the calcium/inorganic cation channel, TrpC6 or TRP6 (TC# 1.A.4.1.5) (Smith et al. 2017).
  Example: FGF23 of Homo sapiens
  Protein: FGF23 (Q9GZV9) - Fibroblast growth factor 23 - Homo sapiens (Human) - 1 TMS - Secreted
  Structures: 2P39, 5W21, 6S22

1.A.108.1.3  Fibroblast growth factor 14 (Fgf14) of 247 aas and possibly one central TMS. FGF14 is important in regulating the distribution of voltage-gated sodium channels in cerebellar Purkinje and granule cells (Graves et al. 2024). Mutations may be a cause of episodic ataxias (EAs) (Graves et al. 2024).
  Example: Fgf14 of Homo sapiens
  Protein: FGF14 (Q92915) - Fibroblast growth factor 14 - Homo sapiens (Human) - Nucleus